Hs FKBPL localization
Organism: Homo sapiens
Type: Gene Ontology causal activity model
Gene products: FKBPL

Other statements:
- FKBPL (located in extracellular region (part of endothelial cell)) [PMID 25767277]